hsa-miR-1185-1-3p
Homo sapiens, DIANA-TarBase

Experimentally supported targets (24):
AKAP11, ARF3, ARHGEF7, ARPC2, ERO1B, FBXL16, FERMT2, GMDS, GYG1, IAPP, IL6ST, LASP1, PPP1R9B, REXO2, RLF, SOD2, SRGN, TMEM161B, TSPYL5, TTC8, TUBE1, ZNF124, ZNF664, ZNF746
